Curated chemical-gene interactions, Comparative Toxicogenomics Database
Organism: Homo sapiens

Interactions in context:
- [AKR1B1 protein co-treated with NADP] results in increased reduction of and affects the activity of the compound (PMID 21910479)
- [AKR1C1 protein co-treated with NADP] results in increased reduction of and affects the activity of the compound (PMID 21910479)
- [AKR1C2 protein co-treated with NADP] results in increased reduction of and affects the activity of the compound (PMID 21910479)
- [AKR1C3 protein co-treated with NADP] results in increased reduction of and affects the activity of the compound (PMID 21910479)
- [AKR7A2 protein co-treated with NADP] results in increased reduction of and affects the activity of the compound (PMID 21910479)
- [[AKR7A2 protein co-treated with NADP] results in increased reduction of and affects the activity of the compound] which results in decreased abundance of Oxygen (PMID 21910479)
- [[AKR7A2 protein co-treated with NADP] results in increased reduction of and affects the activity of the compound] which results in increased chemical synthesis of Hydrogen Peroxide (PMID 21910479)
- [[AKR7A2 protein co-treated with NADP] results in increased reduction of and affects the activity of the compound] which results in increased chemical synthesis of Superoxides (PMID 21910479)
- [AKR7A3 protein co-treated with NADP] results in increased reduction of and affects the activity of the compound (PMID 21910479)
- [NQO1 protein co-treated with NADP] results in increased reduction of and affects the activity of the compound (PMID 21910479)

Compound: 4-hydroxyequilenin-o-quinone (MeSH C117714)
